Caption: Ion channels and electrical signalling in type 1 cells. Putative summary model of key ion channels/currents in rat type 1 cells. Background channels and currents setting the resting potential include TASK, predominantly TASK1/TASK3 heterodimers plus some contribution from TASK1 and TASK3 homodimers; Na-leak, an uncharacterised background Na+-leak conductance; and Na/K ATPase, an Na/K pump current presumed to be present in order to maintain intracellular Na+ homeostasis. Voltage-gated channels mediating electrical activity (action potentials) in the rat type 1 cell include Ca V, voltage-gated calcium channels including L-type and N-type channels; K V, voltage-gated, delayed rectifier type, potassium channels (other species may also have voltage gated Na+ channels). Calcium-activated channels include BK Ca, a large conductance calcium-activated potassium channel (note this channel is also voltage sensitive) and Cat Ca, a calcium-activated cation channel permeable to Na+ ions. Signalling pathway for both hypoxia and acidosis involves inhibition of TASK channels (all three forms) and maxi-K+ channels. Inhibition of TASK leads to membrane depolarisation, followed by activation of voltage-gated Ca+ channels generating Ca2+ influx and upstroke of action potentials; KV is assumed to mediate action potential repolarisation. The resulting rise in [Ca2+]i not only promotes neurosecretion but also activates a non-selective cation channel which reinforces the depolarising effect of TASK channel inhibition. Ca2+-dependent activation of maxi-K channels would be expected to repolarise the type 1 cell and limit Ca2+ influx were it not also inhibited by hypoxia/acidosis [, ]. Channels in red mediate inward (depolarising) current, those in blue mediate outward (repolarising/hyperpolarising) current
Paper: TASK channels in arterial chemoreceptors and their role in oxygen and acid sensing. Keith J. Buckler. Pflugers Arch. 2015;467(5):1013-1025. PMC4428840, F1
Pathway figure: Ion channels and electrical signalling in type 1 cells
